# TyrR regulon

Organism: Tolumonas auensis DSM 9187
Source: RegPrecise 3
Regulator type: Transcription factor
Regulation mode: activator (repressor)
Size: 2 genes in 1 operons
Method: comparative genomics reconstruction; positions are relative to the first gene's start codon

Regulated operons:
Operon aroF-tyrA
  Sites: ATGTCAATACAAGATTAAAA at -69 (score 4.1); GTGTAAAGATAAGTTTACAG at -32 (score 5.6)
  aroF (Tola_1376): 2-keto-3-deoxy-D-arabino-heptulosonate-7-phosphate synthase I alpha (EC 2.5.1.54) # AroA I alpha
  tyrA (Tola_1377): Chorismate mutase I (EC 5.4.99.5) / Cyclohexadienyl dehydrogenase (EC 1.3.1.12)(EC 1.3.1.43) # AroHI/TyrAc, NAD-specific

Biological process: Aromatic amino acid metabolism
Effector: Tyrosine; Phenylalanine
Regulator family: TyrR
Regulator locus tag: Tola_1927
Regulog: TyrR - Psychromonadaceae/Aeromonadales
